ccdc80l1 (ZFIN:ZDB-GENE-120328-4)
Organism: Danio rerio
Type: Gene Ontology causal activity model

Annotated activities:
- ccdc80l1 acts causally upstream of or within axon guidance [mutant phenotype: PMID 22384085]